# BAX homo-oligomer complex (Apoptosis regulator BAX, BAX, UniProt Q07812)

Organism: Homo sapiens

## Function
Plays a role in the mitochondrial apoptotic process. Under normal conditions, BAX is largely cytosolic via constant retrotranslocation from mitochondria to the cytosol mediated by BCL2L1/Bcl-xL, which avoids accumulation of toxic BAX levels at the mitochondrial outer membrane (MOM) (PubMed:21458670). Under stress conditions, undergoes a conformation change that causes translocation to the mitochondrion membrane, leading to the release of cytochrome c that then triggers apoptosis. Promotes activation of CASP3, and thereby apoptosis.